Organism: Canis lupus familiaris
Source: iPTMnet
Note: the organism is that of the substrates

Substrates (phosphorylation sites) (1):
- PLN (phospholamban): T17 (UniProt); PMID 2544595

Enzyme: CaMK2
